Pathway figure: CAMP signalling pathway
Paper: The Popeye domain containing gene family encoding a family of cAMP-effector proteins with important functions in striated muscle and beyond. Alexander H. Swan, et al. J Muscle Res Cell Motil. 2019;40(2):169-183. PMC6726836, F1
Automatic matches of the figure's words to Homo sapiens gene names (unchecked): ADCY2, ADCY1, PRKAR2A, PRKAR2B, ADCY3, PRKAR1B, ADCY6, ADCY7, PRKACG, ADCY5, ADCY10, MFAP1, RAPGEF3, PRKAR1A, PDE10A, PDE7B, PDE11A, PDE1C, PDE8B, PRKACA, PRKACB, ADCY9, ADCY4, PDE4C, PDE4D, PDE6A, PDE6C, PDE7A, PDE8A, PDE9A, PDE1B, PDE6B, PDE2A, PDE3A, ADCY8, PDE4A, PDE4B, PDE3B, KCNK2, PDE1A

Caption: The cAMP signalling pathway. Activation of adenylyl cyclase (AC) by G-coupled receptors (GPCR) via Gs leads to an accumulation of cAMP, which is bound by a number of different cAMP effector proteins, namely HCN channels and POPDC proteins, which are both membrane-bound, while EPAC and PKA are cytoplasmic proteins. PKA is bound by a diverse group of anchor proteins (AKAP), which also recruit PDE isoforms forming a nanodomain. PKA activation and substrate phosphorylation is under tight spatiotemporal control. There are a large number of AKAP proteins in cells creating many different cAMP nanodomains in different subcellular compartments (grey halo). AKAP proteins also bind other signalling molecules forming a platform also allowing cross-talk between signalling pathways
